Organism: Solanum lycopersicum (Tomato) (Lycopersicon esculentum)

Member: Lycopene epsilon cyclase, chloroplastic, gene CRTL-E-1, UniProt O65837, EC 5.5.1.18
  a carotenoid psi-end derivative = a carotenoid epsilon-end derivative [RHEA:55616]
  Location: Plastid, chloroplast membrane; Multi-pass membrane protein
  Function: Catalyzes the single cyclization reaction which converts lycopene to delta-carotene and neurosporene to alpha-zeacarotene. Required for lutein biosynthesis.
  Evidence for the pathway: curator inference

Pathway: delta-carotene biosynthesis (carotenoid biosynthesis) in Solanum lycopersicum (Tomato) (Lycopersicon esculentum).
